Organism: Magnetococcus marinus (strain ATCC BAA-1437 / JCM 17883 / MC-1)

Sub-pathway: L-leucine from 3-methyl-2-oxobutanoate
Step 1 of 4: 2-isopropylmalate synthase, gene leuA (Mmc1_2965), UniProt A0LBW3, EC 2.3.3.13
  3-methyl-2-oxobutanoate + acetyl-CoA + H2O = (2S)-2-isopropylmalate + CoA + H(+) [RHEA:21524]
  Cofactors: Mg(2+)
  Location: Cytoplasm
  Evidence for the pathway: by sequence model
Step 2 of 4: 3-isopropylmalate dehydratase large subunit, gene leuC (Mmc1_1779), UniProt A0L8J4, EC 4.2.1.33
  (2R,3S)-3-isopropylmalate = (2S)-2-isopropylmalate [RHEA:32287]
  Cofactors: [4Fe-4S] cluster
  Function: Catalyzes the isomerization between 2-isopropylmalate and 3-isopropylmalate, via the formation of 2-isopropylmaleate.
  Evidence for the pathway: by sequence model
Step 2 of 4: 3-isopropylmalate dehydratase small subunit, gene leuD (Mmc1_1780), UniProt A0L8J5, EC 4.2.1.33
  (2R,3S)-3-isopropylmalate = (2S)-2-isopropylmalate [RHEA:32287]
  Function: Catalyzes the isomerization between 2-isopropylmalate and 3-isopropylmalate, via the formation of 2-isopropylmaleate.
  Evidence for the pathway: by sequence model

Pathway: L-leucine biosynthesis (amino-acid biosynthesis) in Magnetococcus marinus (strain ATCC BAA-1437 / JCM 17883 / MC-1).
